Organism: Arabidopsis thaliana
Assembly: Heterotetramer

Components:
myo-inositol hexakisphosphate (CHEBI:17401), 1 copy
zinc(2+) (CHEBI:29105), 3 copies
ASK19 (SKP1-like protein 19, UniProt O81058), 1 copy
TIR1 (Protein TRANSPORT INHIBITOR RESPONSE 1, UniProt Q570C0), 1 copy
RBX1A (RING-box protein 1a, UniProt Q940X7), 1 copy
CUL1 (Cullin-1, UniProt Q94AH6), 1 copy

Ligands: indole-3-acetic acid (IAA) (CHEBI:16411)
EC: 2.3.2.27
Evidence: biological system reconstruction evidence based on inference from background scientific knowledge used in manual assertion (ECO:0005547)
References: PMID 17410169, PMID 21554755

Complex: SCF(TIR1) ubiquitin ligase complex, variant CUL1-RBX1A-ASK19
Complex Portal accession: CPX-1532
Also called: SCF-TIR1 ubiquitin-ligase complex; CRL1 complex; Cullin-RING Ligase 1 complex; Cullin-RING ubiquitin Ligase 1 complex; Cullin-Really Interesting New Gene E3 Ligase 1; Cullin-RING E3 ubiquitin ligase 1

SCF-TIR1 is a member of the SCF (Skp1-Cullin-F-box) E3 ubiquitin ligase family, which catalyse the last step of ubiquitination cascade, promoting transfer of ubiquitin from an E2 enzyme to form a covalent bond with a substrate lysine. It perceives auxin signal and degrades Aux/IAA transcription repressors.

Properties: CUL1 is elongated and functions as a scaffold in the complex. ASK19 binds to the N-terminal region of CUL1 and acts as an adapter recruiting the F-box protein TIR1 which binds to indole-3-acetic acid (IAA) and the substrate, Aux/IAA transcription repressors. RBX1A binds to the C-terminal cullin-homology domain of CUL1 and recruits E2 enzyme. The leucine-rich repeat domain of TIR1 contains an inositol hexakisphosphate co-factor and recognizes auxin and the Aux/IAA polypeptide substrate through a single surface pocket. Anchored to the base of the TIR1 pocket, auxin binds to a partially promiscuous site. Docked on top of auxin, the Aux/IAA substrate peptide occupies the rest of the TIR1 pocket and completely encloses the hormone-binding site. By filling in a hydrophobic cavity at the protein interface, auxin enhances the TIR1-substrate interactions by acting as a molecular glue.

Gene Ontology: response to auxin (GO:0009733); SCF ubiquitin ligase complex (GO:0019005); auxin-activated signaling pathway (GO:0009734)